MNXR181850: aldehyde dehydrogenase [NAD(P)+]

Reaction: NADH (MNXM10) + triacontanoate (MNXM61353) = 5-triacontenal (MNXM38304) + NAD(+) (MNXM8) + H2O (WATER)
Not balanced or not checked.
Compounds:
- NADH (MNXM10; chebi:57945), C21H27N7O14P2, charge -2, SMILES NC(=O)C1=CN([C@@H]2O[C@H](COP(=O)([O-])OP(=O)([O-])OC[C@H]3O[C@@H](N4C=NC5=C4N=CN=C5N)[C@H](O)[C@@H]3O)[C@@H](O)[C@H]2O)C=CC1
- triacontanoate (MNXM61353; chebi:31004), C30H59O2, charge -1, SMILES CCCCCCCCCCCCCCCCCCCCCCCCCCCCCC(=O)[O-]
- 5-triacontenal (MNXM38304; metacycM:CPD-7914), C30H58O, charge 0, SMILES CCCCCCCCCCCCCCCCCCCCCCCC/C=C/CCCC=O
- NAD(+) (MNXM8; chebi:57540), C21H26N7O14P2, charge -1, SMILES NC(=O)C1=CC=C[N+]([C@@H]2O[C@H](COP(=O)([O-])OP(=O)([O-])OC[C@H]3O[C@@H](N4C=NC5=C4N=CN=C5N)[C@H](O)[C@@H]3O)[C@@H](O)[C@H]2O)=C1
- H2O (WATER; mnx:WATER), H2O, charge 0, SMILES [H]O[H]
EC numbers: 1.2.1.5 (aldehyde dehydrogenase [NAD(P)(+)])

The same reaction in each source database:
- ModelSEED rxn36536 (aldehyde dehydrogenase [NAD(P)+]; ALDEHYDE-DEHYDROGENASE-NADORNOP+-RXN.c.metaexp.CPD-7837_CPD-7914_NAD_NADH; ALDH; aldehyde:NAD(P)+ oxidoreductase): H2O + NAD + 5-triacontenal = NADH + melissate
